Pathway figure: Metabolism, cell growth and the bacterial cell cycle
Paper: Metabolism, cell growth and the bacterial cell cycle. Jue D. Wang, et al. Nat Rev Microbiol. ;7(11):822-827. PMC2887316, F3

Caption: a| FtsZ assembly is coordinated with the initiation of DNA replication and nucleoid segregation to ensure that daughter cells receive complete copies of the bacterial genome. b| In Bacillus subtilis, the glucolipid biosynthesis pathway serves as a metabolic sensor to transmit information about carbon availability and growth rate, through the intracellular UDP–glucose concentration, to the division apparatus. When this sensor is functional (top), division is coupled to the achievement of a specific size (termed ‘critical mass’) as well as to mass doubling time. When this sensor is defective (bottom), division is uncoupled from the achievement of critical mass but remains sensitive to mass doubling time, resulting in reduced cell size.
